Triglycerides
Danio rerio, Comparative Toxicogenomics Database, MeSH D014280

Effects on cell and tissue processes:
- [fluorotelomer phosphate diesters results in decreased lipid homeostasis] which results in increased abundance of Triglycerides, in Liver (PMID 38412642)
- [2-amino-3-methylimidazo(4,5-f)quinoline affects lipid metabolic process] which results in increased abundance of Triglycerides, in Liver (PMID 34563632)
- Ellagic Acid affects the reaction [[Trinitrobenzenesulfonic Acid affects lipid metabolic process] which affects the abundance of Triglycerides], in Embryo, Nonmammalian (PMID 37001296)
- Prednisone affects the reaction [[Trinitrobenzenesulfonic Acid affects lipid metabolic process] which affects the abundance of Triglycerides], in Embryo, Nonmammalian (PMID 37001296)
- [Trinitrobenzenesulfonic Acid affects lipid metabolic process] which affects the abundance of Triglycerides, in Embryo, Nonmammalian (PMID 37001296)
- [prothioconazole affects regulation of lipid metabolic process] which results in decreased abundance of Triglycerides, in Embryo, Nonmammalian (PMID 31574395)
- [bisphenol A results in decreased triglyceride homeostasis] which results in increased abundance of Triglycerides, in Testis (PMID 32563953)
- [Chlorpyrifos results in decreased triglyceride homeostasis] which results in decreased abundance of Triglycerides, in Tissues (PMID 31384916)
- [diethyl phthalate results in decreased triglyceride homeostasis] which results in decreased abundance of Triglycerides, in Serum (PMID 26423653)
- [perfluorooctane sulfonic acid affects triglyceride homeostasis] which affects the abundance of Triglycerides, in Serum (PMID 27193966)
- [2,4,5,2',4',5'-hexachlorobiphenyl affects triglyceride metabolic process] which results in increased abundance of Triglycerides, in Embryo, Nonmammalian (PMID 36935584)
- [apatinib affects triglyceride metabolic process] which results in decreased abundance of Triglycerides, in Liver (PMID 37551640)
- [[Arsenic co-treated with Lead] affects triglyceride metabolic process] which results in increased abundance of Triglycerides, in Liver (PMID 39988223)
- [bisphenol A affects triglyceride metabolic process] which results in increased abundance of Triglycerides, in Liver (PMID 32143076)
- [bisphenol A affects triglyceride metabolic process] which results in increased abundance of Triglycerides, in Embryo, Nonmammalian (PMID 32143076, 36106391)
- [CNR2 protein affects triglyceride metabolic process] which results in increased abundance of Triglycerides, in Serum (PMID 26884397)
- [cyhalofop-butyl affects triglyceride metabolic process] which results in increased abundance of Triglycerides, in Embryo, Nonmammalian, Heart (PMID 39929341)
- [evodiamine affects triglyceride metabolic process] which results in increased abundance of Triglycerides, in Embryo, Nonmammalian (PMID 38754199)
- [lenvatinib affects triglyceride metabolic process] which results in decreased abundance of Triglycerides, in Liver (PMID 34534561)
- [Linuron affects triglyceride metabolic process] which results in increased abundance of Triglycerides, in Embryo, Nonmammalian (PMID 36935584)
- [mefentrifluconazole affects triglyceride metabolic process] which affects the abundance of Triglycerides, in Liver (PMID 34999168)
- [Oxytetracycline affects triglyceride metabolic process] which results in increased abundance of Triglycerides, in Liver (PMID 37027337)
- Quercetin inhibits the reaction [[Thioacetamide affects triglyceride metabolic process] which results in decreased abundance of Triglycerides], in Body Regions (PMID 34227734)
- [Silver Nitrate affects triglyceride metabolic process] which results in increased abundance of Triglycerides, in Embryo, Nonmammalian (PMID 36935584)
- [Tetracycline affects triglyceride metabolic process] which results in increased abundance of Triglycerides, in Liver (PMID 32283355)
- [Thioacetamide affects triglyceride metabolic process] which results in decreased abundance of Triglycerides, in Body Regions (PMID 34227734)
- [Triclosan affects triglyceride metabolic process] which results in increased abundance of Triglycerides, in Embryo, Nonmammalian (PMID 32143076, 36935584)
- [Triclosan affects triglyceride metabolic process] which results in increased abundance of Triglycerides, in Liver (PMID 32143076)
- [trimethyloxamine affects triglyceride metabolic process] which results in increased abundance of Triglycerides, in Liver (PMID 39153559)
- [triptolide affects triglyceride metabolic process] which results in increased abundance of Triglycerides (PMID 31321794)
